One subsystem of iPC815, a genome-scale metabolic model of Yersinia pestis CO92: 1 reaction and 1 gene.

- Dihydroneopterin monophosphate + H2O → Dihydroneopterin + Phosphate in the cytosol. Dihydroneopterin monophosphate dephosphorylase (EC 3.6.1.-), encoded by phoA [YPO2298].

Subsystem: Folate biosynthesis